# FGG
Organism: Homo sapiens
Identifier: P02679
Protein name: Fibrinogen gamma chain

Regulation collected from pathway and interaction resources:
F2 (Prothrombin) activates FGG [HINT, InnateDB, Wang; PMID 16533041, 16962697, 21757718]
ITGA2B+ITGB3 complex activates FGG [SIGNOR; PMID 16418530]
MMP13 (Collagenase 3) inhibits FGG [SIGNOR; PMID 10930399]
MMP14 (Matrix metalloproteinase-14) inhibits FGG [SIGNOR; PMID 10930399]
Signalling regulators without a cited paper, each activates FGG: NR3C1, STAT3 [Wang]
STAT3 (Signal transducer and activator of transcription 3) induces transcription of FGG [ExTRI, NTNU.Curated, TRRUST, DoRothEA confidence D; PMID 11460505, 17543500, 17956865, 7592638]
MAZ (Myc-associated zinc finger protein) induces transcription of FGG [ExTRI, GEREDB, NTNU.Curated; PMID 10975860]
SIN3A (Paired amphipathic helix protein Sin3a) represses transcription of FGG [GOA; PMID 22783022]
Transcription factors without a cited paper, each induces transcription of FGG: SP1 [TFactS]
hsa-miR-144-3p targets the mRNA of FGG [miRTarBase; PMID 20570858]
hsa-miR-29a-3p targets the mRNA of FGG [miRTarBase; PMID 20570858]
hsa-miR-29b targets the mRNA of FGG [miRTarBase; PMID 20570858]
Cleavage at Tyr27 by MMP13 [SIGNOR; PMID 10930399]; MMP14 [SIGNOR; PMID 10930399]
Cleavage at Leu92 by MMP14 [SIGNOR; PMID 10930399]
Cleavage at Ile105 by MMP14 [SIGNOR; PMID 10930399]
Binding partners, no direction known: F13A1 [HPRD, SPIKE; PMID 10828988, 8905624, 16189514]; FGA [HINT, HPRD, Lit-BM-17, SPIKE, Wang; PMID 10074346, 12356313, 12501189, 14992584, 14992585, 16533041, 16689770, 17115691, 17411074, 17688324, 18642883, 19075185, 19296670, 19588915, 19650644, 21475196, 9333233, 9628725, 17145710]; FGB [HINT, HPRD, Wang; PMID 10074346, 12356313, 12501189, 14992584, 14992585, 16533041, 16689770, 17115691, 17411074, 17688324, 18642883, 19075185, 19296670, 19588915, 19650644, 21475196, 9333233, 9628725]; FGG [BioGRID, HINT, HPRD, Lit-BM-17; PMID 12501189, 9333233, 10074346, 12356313, 14992584, 14992585, 16533041, 17115691, 17688324, 19075185, 19296670, 19588915, 9016719, 9628725]; ICAM1 [HPRD, SPIKE; PMID 7822297, 16189514]; SERPINA5 [HPRD, SPIKE; PMID 8384496, 16189514]

Intercellular roles and location: ecm, extracellular, intracellular, receptor, secreted